Automatic matches of the figure's words to Homo sapiens gene names (unchecked): PDK1, IRS1, NEDD4, PTEN, TSC2, RHEB, MVP, RAN, MTOR, CENPC, RAD51

Caption: In the cytoplasm, PI3K is activated downstream of receptors that include receptor tyrosine kinases, G protein–coupled receptors, cytokine receptors, and integrins. PI3K activation converts PIP2 to PIP3, thereby leading to AKT activation, which enhances cell growth, proliferation, and survival. PTEN dephosphorylates PIP3 and consequently suppresses the PI3K pathway. NEDD4-1 is an E3 ligase of PTEN that mediates PTEN ubiquitination. Polyubiquitination of PTEN leads to its degradation in the plasma, whereas monoubiquitination of PTEN increases its nuclear localization. PTEN can translocate into the nucleus through various mechanisms, including passive diffusion, Ran- or major vault protein–mediated import, and a monoubiquitination-driven mechanism. In the nucleus, PTEN promotes p300-mediated P53 acetylation in response to DNA damage to control cellular proliferation. Nuclear PTEN is also involved in maintaining genomic integrity by binding to centromere protein C (CENPC) and in DNA repair by upregulating RAD51 recombinase (RAD51).
Paper: The PTEN tumor suppressor gene and its role in lymphoma pathogenesis. Xiaoxiao Wang, et al. Aging (Albany NY). 2015 Dec;7(12):1032-1049. PMC4712330, Figure 3
Pathway figure: PTEN tumor suppressor gene and its role in lymphoma pathogenesis
